Fibroblast proliferation and differentiation leads to Airway remodeling
Key event relationship 2678, AOP-Wiki
Upstream event: Fibroblast proliferation and differentiation
Downstream event: Airway remodeling

Part of:
- Adverse outcome pathway of PM-induced respiratory toxicity (AOP 452)